Pathway figure: “mitochondrial stress responses”: the “Dr. Jekyll and Mr. Hyde” of neuronal disorders
Paper: The “mitochondrial stress responses”: the “Dr. Jekyll and Mr. Hyde” of neuronal disorders. Simone Patergnani, et al. Neural Regen Res. 2022 Dec;17(12):2563-2575. PMC9165365, F3
Candidate Homo sapiens genes, from OCR of the figure and alias matching: MCU, FAS, BID
Candidate Mus musculus genes, from OCR of the figure and alias matching: Mcu, Fas, Bid

Caption: Schematic representation of the involvement of apoptosis in neurological disorders.Neurological disorders including Alzheimer’s disease (AD), Parkinson’s disease (PD), multiple sclerosis (MS), and epilepsy are characterized by a common feature the apoptosis. In all these diseases, intrinsic apoptosis ultimately leads to cell death by the release of mitochondrial content to the cytoplasm involving BAK/BAX and mitochondrial permeability transition pore (mPTP). These events promote the release of Cytochrome c and the formation of apoptosome inducing the activation of cell death effectors like Caspase-3. Events leading to cell death vary among the different pathologies. In AD, the apoptotic pathway is linked to the mitochondrial accumulation of Aβ-oligomers and tau inclusions which leads to mitochondrial dysfunction allowing the activation of the cell death pathway. In PD, the increase of oxidative stress induces the formation of α-synuclein (α-syn) radical promoting the release of cytochrome C and triggering mitochondria-mediated apoptosis. In MS, activated immune cells, through the release of inflammatory products, promote the activation of caspase-8 which in turn promotes the truncation of BID into t-BID. t-BID represents the point of connection between extrinsic and intrinsic pathways promoting BAK/BAX pore formation and ultimately Caspase-3 activation. In epilepsy, the apoptotic pathway is induced by the excessive stimulation of glutamate receptors. This event results in mitochondrial Ca2+-overload and ultimately apoptotic neuronal cell death. The involvement of apoptosis in neurological disorders is widely described in the main text. Aβ: Amyloid-beta; BAK: B-cell lymphoma 2 (BCL2)-like protein 4; BAX: B-cell lymphoma 2 (BCL2) associated X, apoptosis regulator; BCL2: B-cell lymphoma 2; Ca2+: calcium; FAS: fas cell surface death receptor; FAS-L: ligand of fas cell surface death receptor; MCU: mitochondrial Ca2+ uniporter; mPTP: mitochondrial permeability transition pore; tBID: truncated BH3-interacting domain death agonist; TOM: translocons of the outer membrane; α-syn: alpha-synuclein. Created with BioRender.com.
